Reaction: beta-D-galactose [side 1] + H(+) [side 1] + ADP [side 1] + phosphate [side 1] = beta-D-galactose [side 2] + ATP [side 1] + H2O [side 1]
Mass and charge balanced. Transport between compartments.

The same reaction in each source database:
- ModelSEED: H2O [inside] + ATP [inside] + beta D-Galactose [outside] = ADP [inside] + Phosphate [inside] + H+ [inside] + beta D-Galactose [inside]

Names: monosaccharide-transporting ATPase; 3.6.3.17-RXN.ce.metaexp.GALACTOSE_GALACTOSE; ABC-18-RXN.cp; ATP phosphohydrolase (monosaccharide-importing)
EC numbers: 3.6.3.17 (Transferred entry: 7.5.2.8)
Source identifiers: ModelSEED rxn18456, ModelSEED rxn27629
MetaNetX MNXR174776
